MNXR173714: long-chain-primary-alcohol:NADP+ oxidoreductase (CoA-acylating)

Reaction: Long-chain acyl-CoA + 2 NADPH = 2 NADP(+) + CoA + 1-Alcohol
Not balanced or not checked.
EC numbers: 1.2.1.-

The same reaction in each source database:
- ModelSEED rxn16312 (long-chain-primary-alcohol:NADP+ oxidoreductase (CoA-acylating); R09470): 2 NADPH + 2 H+ + Long-chain acyl-CoA = 2 NADP + CoA + 1-Alcohol
